# dUTP diphosphatase
EC 3.6.1.23
Class: Hydrolases > Acting on acid anhydrides > In phosphorus-containing anhydrides
Systematic name: dUTP nucleotidohydrolase
Also called: DUT (gene name); deoxyuridine-triphosphatase; dUTPase; dUTP pyrophosphatase; desoxyuridine 5'-triphosphate nucleotidohydrolase; desoxyuridine 5'-triphosphatase

[Reaction]
  dUTP + H2O = dUMP + diphosphate

[Reactions in KEGG]
  5-Fluorodeoxyuridine triphosphate + H2O <=> 5-Fluorodeoxyuridine monophosphate + Diphosphate (R11896)
  dUTP + H2O <=> dUMP + Diphosphate (R02100)

[Substrates]
  dUTP; H2O

[Products]
  dUMP; diphosphate

[Pathways]
  Pyrimidine metabolism (map00240)
  Drug metabolism - other enzymes (map00983)
  Metabolic pathways (map01100)

[Comment]
  The enzyme catalyses the Mg2+-dependent hydrolysis of dUTP to dUMP, providing the substrate for EC 2.1.1.45, thymidylate synthase, leading to production of thymidine nucleotides. By reducing the effective ratio of dUTP to TTP, the enzyme also reduces the possibility of dUTP incorporation into DNA.

[Orthologs]
  Asfivirus dUTP diphosphatase (K26424)
  dUTP diphosphatase (dut, DUT, K01520): human DUT; budding yeast DUT1; Arabidopsis DUT1; E. coli dut
  Poxviridae dUTP diphosphatase (F2L, K26529)
  Rudiviridae probable dUTP diphosphatase (dut, K26406)

[History]
  EC 3.6.1.23 created 1972

[References]
  GREENBERG GR and SOMERVILLE RL. Deoxyuridylate kinase activity and deoxyuridinetriphosphatase in Escherichia coli. Proc Natl Acad Sci U S A 48:247-57 (1962) PMID:13901467
  BERTANI LE et al. ENZYMATIC SYNTHESIS OF DEOXYRIBONUCLEOTIDES. II. FORMATION AND INTERCONVERSION OF DEOXYURIDINE PHOSPHATES. J Biol Chem 238:3407-13 (1963) PMID:14085395
  Grindey GR and Nichol CA. Mammalian deoxyuridine 5'-triphosphate pyrophosphatase. Biochim Biophys Acta 240:180-3 (1971) PMID:5105331
  Shlomai J and Kornberg A. Deoxyuridine triphosphatase of Escherichia coli. Purification, properties, and use as a reagent to reduce uracil incorporation into DNA. J Biol Chem 253:3305-12 (1978) PMID:346589
  Giroir LE and Deutsch WA. Drosophila deoxyuridine triphosphatase. Purification and characterization. J Biol Chem 262:130-4 (1987) PMID:3025197
  Cedergren-Zeppezauer ES et al. Crystal structure of a dUTPase. Nature 355:740-3 (1992) PMID:1311056
  Ladner RD et al. Characterization of distinct nuclear and mitochondrial forms of human deoxyuridine triphosphate nucleotidohydrolase. J Biol Chem 271:7745-51 (1996) PMID:8631816
  Bajaj M and Moriyama H. Purification, crystallization and preliminary crystallographic analysis of deoxyuridine triphosphate nucleotidohydrolase from Arabidopsis thaliana. Acta Crystallogr Sect F Struct Biol Cryst Commun 63:409-11 (2007) PMID:17565183
  Varga B et al. Active site closure facilitates juxtaposition of reactant atoms for initiation of catalysis by human dUTPase. FEBS Lett 581:4783-8 (2007) PMID:17880943
